Platelet Activating Factor
Mus musculus, Comparative Toxicogenomics Database, MeSH D010972

Platelet Activating Factor results in increased degradation of protein:
- Nfkbia (PMID 10921504)

Platelet Activating Factor results in increased expression of mRNA:
- Tnf (PMID 10921504)

Interactions in context:
- LTB4R1 protein affects the susceptibility to Platelet Activating Factor (PMID 10934231)
- NCEH1 protein inhibits the reaction [[Chlorpyrifos metabolite co-treated with Cytidine Diphosphate Choline] results in increased abundance of Platelet Activating Factor] (PMID 18164358)
- Acetylcysteine inhibits the reaction [Platelet Activating Factor results in increased degradation of NFKBIA protein] (PMID 10921504)
- BN 50739 inhibits the reaction [Platelet Activating Factor results in increased degradation of NFKBIA protein] (PMID 10921504)
- Genistein inhibits the reaction [Platelet Activating Factor results in increased degradation of NFKBIA protein] (PMID 10921504)
- herbimycin inhibits the reaction [Platelet Activating Factor results in increased degradation of NFKBIA protein] (PMID 10921504)
- pyrrolidine dithiocarbamic acid inhibits the reaction [Platelet Activating Factor results in increased degradation of NFKBIA protein] (PMID 10921504)
- Tosylphenylalanyl Chloromethyl Ketone inhibits the reaction [Platelet Activating Factor results in increased degradation of NFKBIA protein] (PMID 10921504)
- Vitamin E inhibits the reaction [Platelet Activating Factor results in increased degradation of NFKBIA protein] (PMID 10921504)
- Acetylcysteine inhibits the reaction [Platelet Activating Factor results in increased expression of TNF mRNA] (PMID 10921504)
- BN 50739 inhibits the reaction [Platelet Activating Factor results in increased expression of TNF mRNA] (PMID 10921504)
- pyrrolidine dithiocarbamic acid inhibits the reaction [Platelet Activating Factor results in increased expression of TNF mRNA] (PMID 10921504)
- Vitamin E inhibits the reaction [Platelet Activating Factor results in increased expression of TNF mRNA] (PMID 10921504)

Effects on cell and tissue processes:
- Platelet Activating Factor affects cellular calcium ion homeostasis, in Microglia, Cell Line, Transformed (PMID 17437542)
- [Platelet Activating Factor affects cellular calcium ion homeostasis] which results in increased import of Calcium, in Microglia, Cell Line, Transformed (PMID 17437542)
